Pathway figure: Protein interactions in plant hormone pathways confirmed using BiFC
Paper: Comprehensive Review on Bimolecular Fluorescence Complementation and Its Application in Deciphering Protein–Protein Interactions in Cell Signaling Pathways. Houming Ren, et al. Biomolecules. 2024 Jul;14(7). PMC11274695, F4
Candidate Homo sapiens genes, from OCR of the figure and alias matching: BBX, EBF1, PTPA, ARF5, PHF1, ARF1, RGL1, EHD2, EHD1, HSR, COMT

Caption: Protein interactions in plant hormone pathways confirmed using BiFC. (A) Ethylene signaling pathway. (B) Auxin signaling pathway. (C) GA signaling pathway. (D) ABA signaling pathway
